A KEGG ortholog group

[Pathways]
Mitophagy - animal (map04137)

[Functional classification]
Enzymes > 2. Transferases > 2.3  Acyltransferases > 2.3.2  Aminoacyltransferases > 2.3.2.27  RING-type E3 ubiquitin transferase
Ubiquitin system > Ubiquitin ligases (E3) > Single Ring-finger type E3 > March proteins

Name of this ortholog: E3 ubiquitin-protein ligase MARCH5
KEGG ortholog K10660
Symbol: MARCH5
EC: 2.3.2.27

[Genes in model organisms]
Homo sapiens (human): MARCHF5
Mus musculus (house mouse): Marchf5
Drosophila melanogaster (fruit fly): CG10761, CG16781, CG17991, CG9855
Rattus norvegicus (rat): Marchf5
Danio rerio (zebrafish): marchf5l, marchf5

[References]
Park YY et al. Loss of MARCH5 mitochondrial E3 ubiquitin ligase induces cellular senescence through dynamin-related protein 1 and mitofusin 1. J Cell Sci 123:619-26 (2010) doi:10.1242/jcs.061481
